SEED subsystem: RecA and RecX

RecA and RecX are clearly closely functionally linked. This little subsystem is used to make sure that we get annotations for RecX correct

1: Proc Natl Acad Sci U S A. 2002 Sep 17;99(19):12091-6. Epub 2002 Sep 6.Click here to read
RecX protein abrogates ATP hydrolysis and strand exchange promoted by RecA: insights into negative regulation of homologous recombination.

Venkatesh R, Ganesh N, Guhan N, Reddy MS, Chandrasekhar T, Muniyappa K.


In many eubacteria, coexpression of recX with recA is essential for attenuation of the deleterious effects of recA overexpression; however, the molecular mechanism has remained enigmatic. Here, we show that Mycobacterium tuberculosis RecX binds directly to M. tuberculosis RecA as well as M. smegmatis and E. coli RecA proteins in vivo and in vitro, but not single-stranded DNA binding protein. The direct association of RecX with RecA failed to regulate the specificity or extent of binding of RecA either to DNA or ATP, ligands that are central to activation of its functions. Significantly, RecX severely impeded ATP hydrolysis and the generation of heteroduplex DNA promoted by homologous, as well as heterologous, RecA proteins. These findings reveal a mode of negative regulation of RecA, and imply that RecX might act as an anti-recombinase to quell inappropriate recombinational repair during normal DNA metabolism.

PMID: 12218174

-----------

Proteins. 2009 Feb 1;74(2):530-7.
Crystal structure of RecX: a potent regulatory protein of RecA from Xanthomonas campestris.
Yang CY, Chin KH, Yang MT, Wang AH, Chou SH.


PMID: 19003992